Brefeldin A
Rattus norvegicus, Comparative Toxicogenomics Database, MeSH D020126

Brefeldin A results in decreased phosphorylation of protein:
- Akt1, Mapk1, Mapk3 (PMID 24090963)

Interactions in context:
- Brefeldin A inhibits the reaction [AGT protein results in increased phosphorylation of AKT1 protein] (PMID 15525798)
- Brefeldin A inhibits the reaction [25-hydroxycholesterol results in increased expression of FHL1 mRNA] (PMID 17161435)
- Brefeldin A inhibits the reaction [Levodopa results in increased phosphorylation of MAPK1 protein] (PMID 25044243)
- Brefeldin A inhibits the reaction [Levodopa results in increased phosphorylation of MAPK3 protein] (PMID 25044243)
- Brefeldin A inhibits the reaction [Terbutaline inhibits the reaction [Oxygen deficiency results in decreased expression of SCNN1B protein]] (PMID 12608646)
- Brefeldin A inhibits the reaction [Terbutaline inhibits the reaction [Oxygen deficiency results in decreased expression of SCNN1G protein]] (PMID 12608646)

Effects on cell and tissue processes:
- Brefeldin A results in increased neuron death, in Cerebral Cortex, Neurons, Cells, Cultured (PMID 25461191)
